L-glutamate biosynthesis III

Source: MetaCyc pathway diagram

Identifier: GLUTSYNIII-PWY

Processes:
1. NADPH + H+ + ammonium + 2-oxoglutarate <=> H2O + NADP+ + glu
   catalysed by: glutamate synthase (GltB, GltD); Gdh (inhibited by PLP, N-ethylmaleimide); glutamate dehydrogenase 1 (NADP-dependent); glutamate dehydrogenase 2 (NADP-dependent); GdhB (inhibited by hydroxylamine, NADP+, glu, succinate); GdhA (inhibited by L-homoserine, gln, D-glt)
